Compound: 3-Methyl-2-oxobutanoic acid
KEGG compound C00141
Also called: 3-Methyl-2-oxobutyric acid; 3-Methyl-2-oxobutanoate; 2-Oxo-3-methylbutanoate; 2-Oxoisovalerate; 2-Oxoisopentanoate; alpha-Ketovaline; 2-Ketovaline; 2-Keto-3-methylbutyric acid; alpha-Ketoisovalerate

Properties:
- Formula: C5H8O3
- Exact mass: 116.0473
- Mol weight: 116.12

Reactions:
- 2,3-Dihydroxy-3-methylbutanoate <=> 3-Methyl-2-oxobutanoic acid + H2O (R01209, EC 4.2.1.9)
- 3-Methyl-2-oxobutanoic acid + CoA + NAD+ <=> 2-Methylpropanoyl-CoA + CO2 + NADH + H+ (R01210, EC 1.2.1.25)
- (R)-3,3-Dimethylmalate + NAD+ <=> 3-Methyl-2-oxobutanoic acid + CO2 + NADH + H+ (R01211, EC 1.1.1.84)
- L-Valine + NADP+ + H2O <=> 3-Methyl-2-oxobutanoic acid + Ammonia + NADPH + H+ (R01212, EC 1.4.1.8)
- alpha-Isopropylmalate + CoA <=> Acetyl-CoA + 3-Methyl-2-oxobutanoic acid + H2O (R01213, EC 2.3.3.13)
- L-Valine + 2-Oxoglutarate <=> 3-Methyl-2-oxobutanoic acid + L-Glutamate (R01214, EC 2.6.1.42, 2.6.1.6)
- L-Valine + Pyruvate <=> 3-Methyl-2-oxobutanoic acid + L-Alanine (R01215, EC 2.6.1.66)
- 2-Dehydropantoate <=> 3-Methyl-2-oxobutanoic acid + Formaldehyde (R01216, EC 2.1.2.11, 4.1.2.12)
- 5,10-Methylenetetrahydrofolate + 3-Methyl-2-oxobutanoic acid + H2O <=> Tetrahydrofolate + 2-Dehydropantoate (R01226, EC 2.1.2.11)
- L-Valine + H2O + NAD+ <=> 3-Methyl-2-oxobutanoic acid + Ammonia + NADH + H+ (R01434, EC 1.4.1.23, 1.4.1.9)
- 3-Methyl-2-oxobutanoic acid + Enzyme N6-(lipoyl)lysine <=> [Dihydrolipoyllysine-residue (2-methylpropanoyl)transferase] S-(2-methylpropanoyl)dihydrolipoyllysine + CO2 (R01701, EC 1.2.4.4)
- L-Valine + (S)-3-Methyl-2-oxopentanoic acid <=> 3-Methyl-2-oxobutanoic acid + L-Isoleucine (R02200, EC 2.6.1.32)
- (R)-2,3-Dihydroxy-3-methylbutanoate <=> 3-Methyl-2-oxobutanoic acid + H2O (R04441, EC 4.2.1.9)
- 3-Methyl-2-oxobutanoic acid + CoA + 2 Oxidized ferredoxin <=> 2-Methylpropanoyl-CoA + CO2 + 2 Reduced ferredoxin + H+ (R07160, EC 1.2.7.7)
- 3-Methyl-2-oxobutanoic acid + Thiamin diphosphate <=> 2-Methyl-1-hydroxypropyl-ThPP + CO2 (R07599, EC 1.2.4.4)

Pathways:
- Valine, leucine and isoleucine degradation (map00280)
- Valine, leucine and isoleucine biosynthesis (map00290)
- Pantothenate and CoA biosynthesis (map00770)
- Lipoic acid metabolism (map00785)
- Metabolic pathways (map01100)
- Biosynthesis of secondary metabolites (map01110)
- 2-Oxocarboxylic acid metabolism (map01210)
- Biosynthesis of amino acids (map01230)
- Biosynthesis of cofactors (map01240)

Modules:
- Valine/isoleucine biosynthesis, pyruvate => valine / 2-oxobutanoate => isoleucine (M00019)
- Pantothenate biosynthesis, valine/L-aspartate => pantothenate (M00119)
- Leucine biosynthesis, 2-oxoisovalerate => 2-oxoisocaproate (M00432)
- Pantothenate biosynthesis, 2-oxoisovalerate/spermine => pantothenate (M00913)
- Coenzyme A biosynthesis, archaea, 2-oxoisovalerate => 4-phosphopantoate => CoA (M00914)

Networks:
- Valine, leucine and isoleucine degradation (nt06024)
- Lipoic acid metabolism (nt06032)

Classification:
- Compounds with biological roles > Organic acids > Carboxylic acids > 2-Oxocarboxylic acids
- Lipids > FA  Fatty acyls > FA01 Fatty Acids and Conjugates > FA0102 Branched fatty acids

Cross-references:
- CAS: 759-05-7
- PubChem: 3441
- ChEBI: 11851 16530
- LIPIDMAPS: LMFA01020274
- KNApSAcK: C00007623
- PDB-CCD: KIV[PDBj]
- J-GLOBAL: J39.558G
